Caption: The red arrows represent LPS-induced NF-κB signaling and Wnt ligand expression, and the blue arrows represent Wnt/β-catenin signaling along with its crosstalk with NF-κB signaling, both of which were observed in this study. The violet arrow represents cytokine-induced NF-κB pathway activation, which has been reported in previous studies. LGK974 exerts a suppressive effect on endotoxemia by suppressing the upregulation of β-catenin and β-TrCP as well as their interactions with NF-κB and phospho-IκB, respectively.
Paper: LGK974 suppresses lipopolysaccharide-induced endotoxemia in mice by modulating the crosstalk between the Wnt/β-catenin and NF-κB pathways. Jaewoong Jang, et al. Exp Mol Med. 2021 Mar;53(3):407-421. PMC8080716, F9
Pathway figure: Possible mechanism of the crosstalk between the Wnt/Beta-catenin and NFKB pathways during endotoxemia
